Pathway figure: LDHB Deficiency Promotes Mitochondrial Dysfunction Mediated Oxidative Stress and Neurodegeneration in Adult Mouse Brain
Paper: LDHB Deficiency Promotes Mitochondrial Dysfunction Mediated Oxidative Stress and Neurodegeneration in Adult Mouse Brain. Jun Sung Park, et al. Antioxidants (Basel). 2022 Feb;11(2):261. PMC8868245, F8
Candidate Homo sapiens genes, from OCR of the figure and alias matching: ATP8A2, ADIPOR1, PRKAA1, PRKAA2, PRKAB1, PRKAB2, PRKAG1, PRKAG2, PRKAG3, SIRT1, PPARGC1A

Caption: Schematic illustration of proposed detrimental consequences of LDHB deficiency on brain mitochondrial function and neurodegeneration. The schematic diagram shows that the deficiency of LDHB in the brain can induce neurodegeneration through mitochondrial dysfunction. Using osmotin improved mitochondrial bioenergetics and suppressed ROS induced oxidative stress, neuroinflammation, and neurodegeneration, probably by upregulating the p-AMPK/Sirt1/PGC-1α signaling pathway.
